T-box(Leu) regulon
Lactobacillus helveticus DPC 4571, RegPrecise 3

Biological process: Amino acid metabolism
Effector: Leu-tRNA
Regulator family: RF00230
Regulog: T-box(Leu) - Lactobacillaceae
Regulator type: RNA regulatory element
Size: 1 genes in 1 operons
Method: comparative genomics reconstruction; positions are relative to the first gene's start codon

Regulated operons:
Operon leuS
  Element: AATAAAGGTCAGGAA... at -227 (score 88.8)
  leuS (lhv_1726): Leucyl-tRNA synthetase (EC 6.1.1.4)
